Pathway figure: kpath Browser user interface to search for pathways
Paper: kpath: integration of metabolic pathway linked data. Ismael Navas-Delgado, et al. Database (Oxford). 2015;2015:bav053. PMC4460419, F3
